MNXR153739: 1 alpha D Galactosyl myo inositol galactohydrolase

Reaction: myo-inositol (MNXM1105941) + D-Galactose (MNXM1364488) = alpha-D-galactosyl-(1->3)-1D-myo-inositol (MNXM1371206) + H2O (WATER)
Mass and charge balanced.
Compounds:
- myo-inositol (MNXM1105941; chebi:17268), C6H12O6, charge 0, SMILES O[C@H]1[C@H](O)[C@@H](O)[C@H](O)[C@@H](O)[C@H]1O
- D-Galactose (MNXM1364488; biggM:gal), C6H12O6, charge 0, SMILES OC[C@H]1O[C@H](O)[C@H](O)[C@@H](O)[C@H]1O
- alpha-D-galactosyl-(1->3)-1D-myo-inositol (MNXM1371206; chebi:17505), C12H22O11, charge 0, SMILES OC[C@H]1O[C@H](O[C@@H]2[C@@H](O)[C@H](O)[C@@H](O)[C@H](O)[C@@H]2O)[C@H](O)[C@@H](O)[C@H]1O
- H2O (WATER; mnx:WATER), H2O, charge 0, SMILES [H]O[H]
EC numbers: 3.2.1.22 (alpha-galactosidase)

The same reaction in each source database:
- BiGG GALIGH (1 alpha D Galactosyl myo inositol galactohydrolase): D-Galactose + Myo-Inositol = H2O H2O + 1 alpha D Galactosyl myo inositol C12H22O11
- BiGG OAGMIG (3-O-alpha-D-Galactosyl-1D-myo-inositol galactohydrolase): D-Galactose + Myo-Inositol = 1 alpha D Galactosyl myo inositol C12H22O11 + H2O H2O
